2-Oxo-6-methylthiohexanoic acid (cpd17406) in ModelSEED biochemistry

formula C7H11O3S, charge -1; SMILES CSCCCCC(=O)C(=O)[O-]; InChIKey GRUGZHAOXOPASC-UHFFFAOYSA-M

Synonyms: 2-oxo-6-methylthiohexanoate; 6-(Methylthio)-2-oxo-hexanoic acid; 6-(methylsulfanyl)-2-oxohexanoate; 6-(methylthio)-2-oxohexanoate; 6-(methylthio)-2-oxohexanoic acid

KEGG C17216; MetaCyc CPDQT-27

Formed in:
- 3-(3'-Methylthio)propylmalate => CO2 + H+ + 2-Oxo-6-methylthiohexanoic acid (rxn14182, EC 1.1.1.-)
- H+ + 3-carboxy-6-(methylsulfanyl)-2-oxohexanoate => CO2 + 2-Oxo-6-methylthiohexanoic acid (rxn44978)
- NAD + 3-(3'-Methylthio)propylmalate <=> NADH + CO2 + 2-Oxo-6-methylthiohexanoic acid (rxn45484)
Consumed in:
- H2O + Acetyl-CoA + 2-Oxo-6-methylthiohexanoic acid <=> CoA + H+ + 2-(4'-Methylthio)butylmalate (rxn14308, EC 2.3.3.-)
- L-Amino acid + 2-Oxo-6-methylthiohexanoic acid <=> 2-Oxo acid + Dihomomethionine (rxn14384, EC 2.6.1.-)
- 2-Oxo-6-methylthiohexanoic acid + Amino-Acids-20 <=> Dihomomethionine + 2-Oxo-carboxylates (rxn27069, EC 2.6.1.-)
- Acetyl-CoA + 2-Oxo-6-methylthiohexanoic acid => CoA + 2-(4'-Methylthio)butylmalate (rxn31069)